Purine Biosynthesis (Salvage) in Methanothermobacter thermautotrophicus str. Delta H
Subsystem of Casini2022 - genome scale metabolic model (iMTD22IC) of Methanothermobacter thermautotrophicus Delta H (BioModels MODEL2211290001), a genome-scale metabolic model of Methanothermobacter thermautotrophicus str. Delta H. It holds 2 reactions and 2 genes.

1. hpt: Hypoxanthine phosphoribosyltransferase (Hypoxanthine), EC 2.4.2.8
   Hypoxanthine + 5-Phospho-alpha-D-ribose 1-diphosphate <-> 5'-IMP, ribosylhypoxanthine monophosphate, inosinate, inosine monophosphate + Diphosphate + Intracellular proton, H+_c  (cytosol)
   Genes: ISG35_06295

2. Ade: Adenine deaminase, EC 3.5.4.2
   Adenine + Intracellular proton, H+_c + H2O <-> Hypoxanthine + Ammonia  (cytosol)
   Genes: ISG35_04070